Caption: Pathway of coenzyme B12-dependent ethanolamine utilization. Ethanolamine degradation proceeds by a pathway analogous to that of 1,2-PD degradation (), the main difference being C2 intermediates rather than C3. As is the case for 1,2-PD degradation, the fermentation of ethanolamine provides a source of ATP and reducing power (NADH) but no source of cell carbon. Under aerobic conditions or during anaerobic respiration with tetrathionate, acetyl-CoA feeds into the TCA cycle to provide additional ATP and biosynthetic building blocks. *, the acetate kinase used for ethanolamine degradation is a housekeeping enzyme encoded outside the eut operon.
Paper: Diverse Bacterial Microcompartment Organelles. Chiranjit Chowdhury, et al. Microbiol Mol Biol Rev. 2014 Sep;78(3):438-468. PMC4187681, F14
Pathway figure: Pathway of coenzyme B12-dependent ethanolamine utilization
